Fcmr (MGI:MGI:1916419)
GO-CAM causal activity model. Organism: Mus musculus.

Annotated activities:
- Fcmr acts causally upstream of or within obsolete negative regulation of cysteine-type endopeptidase activity (input Casp8) [direct assay: PMID 15632112]
- Fcmr acts causally upstream of or within negative regulation of extrinsic apoptotic signaling pathway [direct assay: PMID 15632112]
- Fcmr acts causally upstream of or within negative regulation of lymphocyte apoptotic process [direct assay: PMID 15632112]
- Fcmr has protein binding; input Fadd [physical interaction: PMID 15632112]
Other statements:
- Fcmr (located in cell surface) [direct assay: PMID 15632112]
- Fcmr (located in external side of plasma membrane) [direct assay: PMID 15632112]